Possible Homo sapiens genes, matched automatically to the figure's text: PDC, EPAS1, HIF1A, HIF3A, TRAF6, NFKB1, BTF3P11, TNFRSF11B, VEGFA, VEGFB, VEGFC, VEGFD, PGF, ATP8A2

Caption: Effects of hypoxia on osteoclasts. Under hypoxic conditions osteoclastogenesis is increased. Hypoxia-inducible factors 1α and 2α (HIF-1α and HIF-2α) activate osteoclast fusion. HIF-2α is also involved in the expression of TRAF6, increasing NF-κB pathway activation and osteoclast maturation. NF-κB is also activated because hypoxia decreases osteoprotegerin (OPG) expression. Hypoxia is associated with increased osteoclast resorptive capacity. Pro-resorptive gene expression is activated by HIF-1α and HIF-2α and by the inhibition of the prolyl hydroxylase domain (PHD). HIF-1α is also involved in the stimulation of glycolytic activity. In the osteoclast response to hypoxia, osteoblast–osteoclast crosstalk is crucial. Resorptive osteoclast activity is stimulated by vascular endothelial growth factor (VEGF) and adenosine triphosphate (ATP); VEGF and ATP are released by osteoblasts in a hypoxic environment.
Paper: Molecular Mechanisms Involved in Hypoxia-Induced Alterations in Bone Remodeling. Ricardo Usategui-Martín, et al. Int J Mol Sci. 2022 Mar;23(6):3233. PMC8953213, F3
Pathway figure: Molecular Mechanisms Involved in Hypoxia-Induced Alterations in Bone Remodeling
